Compound: L-Rhamnose
KEGG compound C00507
Also called: 6-Deoxy-L-mannose; L-Mannomethylose; L-Rhamnopyranose

## Properties
- Formula: C6H12O5
- Exact mass: 164.0685
- Mol weight: 164.16

## Reactions
- Quercitrin + H2O <=> L-Rhamnose + Quercetin (R02436, EC 3.2.1.40)
- L-Rhamnose <=> L-Rhamnulose (R02437, EC 5.3.1.14)
- L-Rhamnose <=> L-Rhamnofuranose (R02438)
- beta-D-Galactosyl-(1->4)-L-rhamnose + Orthophosphate <=> L-Rhamnose + alpha-D-Galactose 1-phosphate (R09632, EC 2.4.1.247)
- 3-O-alpha-D-Glucopyranosyl-L-rhamnopyranose + Orthophosphate <=> L-Rhamnose + beta-D-Glucose 1-phosphate (R10098, EC 2.4.1.282)
- Dioscin + 3 H2O <=> D-Glucose + 2 L-Rhamnose + Diosgenin (R10581, EC 3.2.1.189)
- Dioscin + 2 H2O <=> 2 L-Rhamnose + Diosgenin 3-O-beta-D-glucopyranoside (R10582, EC 3.2.1.190)
- L-Rhamnose + NADP+ <=> L-Rhamnono-1,4-lactone + NADPH + H+ (R10788, EC 1.1.1.377, 1.1.1.378)
- L-Rhamnose + NAD+ <=> L-Rhamnono-1,4-lactone + NADH + H+ (R10995, EC 1.1.1.378)
- alpha-L-Rhamnosyl-(1->4)-D-glucuronate <=> L-Rhamnose + 4-Deoxy-L-threo-hex-4-enopyranuronate (R13297, EC 4.2.2.28)

## Pathways
- Fructose and mannose metabolism (map00051)
- Metabolic pathways (map01100)
- Microbial metabolism in diverse environments (map01120)

## Classification
- Compounds with biological roles > Carbohydrates > Monosaccharides > Deoxy sugars
- Nucleotide sugars [br08020.html] > Monosaccharides vs nucleotides

## Comment
- alpha-L-Rhamnose
- beta-L-Rhamnose

## Cross-references
- CAS: 3615-41-6 73-34-7
- PubChem: 3790
- ChEBI: 62345 62346
- PDB-CCD: RAM[PDBj] RM4[PDBj]
- J-GLOBAL: J8.185J
